Pathway: isopentenyl diphosphate biosynthesis via DXP pathway
Organism: Escherichia coli (strain SE11)

Class: Isoprenoid biosynthesis

Sub-pathway: isopentenyl diphosphate from 1-deoxy-D-xylulose 5-phosphate
Step 2 of 6: 2-C-methyl-D-erythritol 4-phosphate cytidylyltransferase, gene ispD (ECSE_2999), UniProt B6I6D7, EC 2.7.7.60
  2-C-methyl-D-erythritol 4-phosphate + CTP + H(+) = 4-CDP-2-C-methyl-D-erythritol + diphosphate [RHEA:13429]
  Evidence for the pathway: by sequence model
Step 3 of 6: 4-diphosphocytidyl-2-C-methyl-D-erythritol kinase, gene ispE (ECSE_1258), UniProt B6I9S3, EC 2.7.1.148
  4-CDP-2-C-methyl-D-erythritol + ATP = 4-CDP-2-C-methyl-D-erythritol 2-phosphate + ADP + H(+) [RHEA:18437]
  Function: Catalyzes the phosphorylation of the position 2 hydroxy group of 4-diphosphocytidyl-2C-methyl-D-erythritol.
  Evidence for the pathway: by sequence model
Step 4 of 6: 2-C-methyl-D-erythritol 2,4-cyclodiphosphate synthase, gene ispF (ECSE_2998), UniProt B6I6D6, EC 4.6.1.12
  4-CDP-2-C-methyl-D-erythritol 2-phosphate = 2-C-methyl-D-erythritol 2,4-cyclic diphosphate + CMP [RHEA:23864]
  Cofactors: a divalent metal cation
  Function: Involved in the biosynthesis of isopentenyl diphosphate (IPP) and dimethylallyl diphosphate (DMAPP), two major building blocks of isoprenoid compounds. Catalyzes the conversion of 4-diphosphocytidyl-2-C-methyl-D-erythritol 2-phosphate (CDP-ME2P) to 2-C-methyl-D-erythritol 2,4-cyclodiphosphate (ME-CPP) with a corresponding release of cytidine 5-monophosphate (CMP).
  Evidence for the pathway: by sequence model
Step 5 of 6: 4-hydroxy-3-methylbut-2-en-1-yl diphosphate synthase (flavodoxin), gene ispG (ECSE_2801), UniProt B6I587, EC 1.17.7.3
  (2E)-4-hydroxy-3-methylbut-2-enyl diphosphate + oxidized [flavodoxin] + H2O + 2 H(+) = 2-C-methyl-D-erythritol 2,4-cyclic diphosphate + reduced [flavodoxin] [RHEA:43604]
  Cofactors: [4Fe-4S] cluster
  Evidence for the pathway: by sequence model
Step 6 of 6: 4-hydroxy-3-methylbut-2-enyl diphosphate reductase, gene ispH (ECSE_0027), UniProt B6HYX7, EC 1.17.7.4
  isopentenyl diphosphate + 2 oxidized [2Fe-2S]-[ferredoxin] + H2O = (2E)-4-hydroxy-3-methylbut-2-enyl diphosphate + 2 reduced [2Fe-2S]-[ferredoxin] + 2 H(+) [RHEA:24488]
  dimethylallyl diphosphate + 2 oxidized [2Fe-2S]-[ferredoxin] + H2O = (2E)-4-hydroxy-3-methylbut-2-enyl diphosphate + 2 reduced [2Fe-2S]-[ferredoxin] + 2 H(+) [RHEA:24825]
  Cofactors: [4Fe-4S] cluster
  Evidence for the pathway: by sequence model
